Reaction: (Z)-3-ureidoacrylate peracid amidohydrolase
KEGG reaction R09948

Equation
(Z)-3-Ureidoacrylate peracid + H2O <=> (Z)-3-Peroxyaminoacrylate + CO2 + Ammonia

Compounds
* H2O (C00001, H2O)
* CO2 (C00011, CO2)
* Ammonia (C00014, NH3)
* (Z)-3-Ureidoacrylate peracid (C20231, C4H6N2O4)
* (Z)-3-Peroxyaminoacrylate (C20249, C3H5NO3)

Substrate-product pairs
* (Z)-3-Ureidoacrylate peracid / (Z)-3-Peroxyaminoacrylate (RC02737)

Enzymes
* ureidoacrylate amidohydrolase (EC 3.5.1.110)

Comment
* two-step reaction (see R09947+R07316)
